Pathway figure: LKB1 loss alters cancer cell biology
Paper: LKB1/AMPK Pathway and Drug Response in Cancer: A Therapeutic Perspective. Francesco Ciccarese, et al. Oxid Med Cell Longev. 2019;2019:8730816. PMC6874879, F2
Text mining of the figure suggests these Homo sapiens genes: NOX1, TSC2, MTOR, MFN1, MFF, FAS, ULK1, KEAP1

Caption: LKB1 loss alters cancer cell biology. LBK1 loss and consequent lack of AMPK activation lead to mTORC1 assembly, resulting in autophagy inhibition. High metabolic requirements imposed by sustained proliferation are met through aerobic glycolysis (i.e., Warburg effect), driven by HIF-1α stabilization, which provides cancer cells with ATP and intermediates for anabolic reactions (not shown). Pyruvate is preferentially converted to lactate, which is excreted in the tumor microenvironment. Activation of ACC1 and ACC2 promotes fatty acid synthesis in the cytosol, by using citrate coming from mitochondria. NOX1 expression drives the assembly of NADPH oxidase complex, which produces ROS in the microenvironment. NOX-produced ROS enter the cell, thus inducing oxidative stress and activating NRF2 through the oxidation of KEAP1. Reduced expression of MFN1 and OPA1 and increased activity of DRP1, induced by HIF-1α activation, lead to mitochondrial fragmentation. Increased ROS levels and mitochondrial fission promote the secretion of proangiogenic factors in the microenvironment. Yellow circles: phosphate groups. Red phospholipids in membranes: peroxidised phospholipids. Red stars in the nucleus: DNA damage sites. G6P: glucose 6-phosphate; F6P: fructose 6-phosphate; F1,6BP: fructose 1,6-biphosphate; G3P: glyceraldehyde 3-phosphate; 1,3BPG: 1,3-biphosphoglycerate; 3PG: 3-phosphoglycerate; 2PG: 2-phosphoglycerate; PEP: phosphoenolpyruvate; Pyr: pyruvate; 6PG: 6-phosphogluconate; Ru5P: ribulose 5-phosphate; R5P: ribose 5-phosphate; AcCoA: acetyl-coA; MalCoA: malonyl-coA; Cit: citrate; GLUT: glucose transporter; MCT: monocarboxylate transporter; GSH: reduced glutathione; GSSG: oxidized glutathione; H2O2: hydrogen peroxide; oxPPP: oxidative pentose phosphate pathway; TCA: tricarboxylic acid cycle; FAS: fatty acid synthesis. mTORC1 targets are omitted. See the text for details.
